Membrane Lipid Metabolism in Escherichia coli BL21(DE3)
Subsystem of iB21_1397, a genome-scale metabolic model of Escherichia coli BL21(DE3). It holds 52 reactions and 15 genes.

- Butanoyl-CoA + FAD <-> Crotonoyl-CoA + FADH2 in the cytosol. Acyl-CoA dehydrogenase (butanoyl-CoA) (EC 1.3.99.3, 1.3.8.1, 1.3.99.-, 1.3.3.6, 1.3.8.7), encoded by fadE.
- (S)-3-Hydroxybutanoyl-CoA <-> Crotonoyl-CoA + H2O in the cytosol. 3-hydroxyacyl-CoA dehydratase (3-hydroxybutanoyl-CoA) (EC 4.2.1.150, 4.2.1.17, 4.2.1.55), encoded by fadB or fadJ.
- FAD + Hexanoyl-CoA (n-C6:0CoA) <-> FADH2 + Trans-Hex-2-enoyl-CoA in the cytosol. Acyl-CoA dehydrogenase (hexanoyl-CoA) (EC 1.3.99.3), encoded by fadE.
- (S)-3-Hydroxyhexanoyl-CoA <-> H2O + Trans-Hex-2-enoyl-CoA in the cytosol. 3-hydroxyacyl-CoA dehydratase (3-hydroxyhexanoyl-CoA) (EC 4.2.1.17, 4.2.1.74), encoded by fadB or fadJ.
- FAD + Octanoyl-CoA (n-C8:0CoA) <-> FADH2 + Trans-Oct-2-enoyl-CoA in the cytosol. Acyl-CoA dehydrogenase (octanoyl-CoA) (EC 1.3.99.3, 1.3.99.-, 1.3.3.6, 1.3.8.8, 1.3.8.7), encoded by fadE.
- (S)-3-Hydroxyoctanoyl-CoA <-> H2O + Trans-Oct-2-enoyl-CoA in the cytosol. 3-hydroxyacyl-CoA dehydratase (3-hydroxyoctanoyl-CoA) (EC 4.2.1.17, 4.2.1.74), encoded by fadB or fadJ.
- Decanoyl-CoA (n-C10:0CoA) + FAD <-> Trans-Dec-2-enoyl-CoA + FADH2 in the cytosol. Acyl-CoA dehydrogenase (decanoyl-CoA) (EC 1.3.99.3), encoded by fadE.
- (S)-3-Hydroxydecanoyl-CoA <-> Trans-Dec-2-enoyl-CoA + H2O in the cytosol. 3-hydroxyacyl-CoA dehydratase (3-hydroxydecanoyl-CoA) (EC 4.2.1.17, 4.2.1.74), encoded by fadB or fadJ.
- Dodecanoyl-CoA (n-C12:0CoA) + FAD <-> Trans-Dodec-2-enoyl-CoA + FADH2 in the cytosol. Acyl-CoA dehydrogenase (dodecanoyl-CoA) (EC 1.3.99.3, 1.3.99.-, 1.3.3.6, 1.3.8.8, 1.3.8.7), encoded by fadE.
- (S)-3-Hydroxydodecanoyl-CoA <-> Trans-Dodec-2-enoyl-CoA + H2O in the cytosol. 3-hydroxyacyl-CoA dehydratase (3-hydroxydodecanoyl-CoA) (EC 4.2.1.17, 4.2.1.74), encoded by fadB or fadJ.
- FAD + Tetradecanoyl-CoA (n-C14:0CoA) <-> FADH2 + Trans-Tetradec-2-enoyl-CoA in the cytosol. Acyl-CoA dehydrogenase (tetradecanoyl-CoA) (EC 1.3.99.3, 1.3.8.9, 1.3.99.-, 1.3.3.6, 1.3.8.8, 1.3.8.7), encoded by fadE.
- Tetradecenoyl-CoA (n-C14:1CoA) <-> Trans-Tetradec-2-enoyl-CoA in the cytosol. 3-cis-2-trans-enoyl-CoA isomerase (EC 5.3.3.8), encoded by fadB.
- (S)-3-Hydroxytetradecanoyl-CoA <-> H2O + Trans-Tetradec-2-enoyl-CoA in the cytosol. 3-hydroxyacyl-CoA dehydratase (3-hydroxytetradecanoyl-CoA) (EC 4.2.1.17, 4.2.1.74), encoded by fadB or fadJ.
- FAD + Stearoyl-CoA (n-C18:0CoA) <-> FADH2 + Trans-Octadec-2-enoyl-CoA in the cytosol. Acyl-CoA dehydrogenase (octadecanoyl-CoA), encoded by fadE.
- Octadecenoyl-CoA (n-C18:1CoA) <-> Trans-Octadec-2-enoyl-CoA in the cytosol. 3-cis-2-trans-enoyl-CoA isomerase (EC 5.3.3.8), encoded by fadB.
- (S)-3-Hydroxyoctadecanoyl-CoA <-> H2O + Trans-Octadec-2-enoyl-CoA in the cytosol. 3-hydroxyacyl-CoA dehydratase (3-hydroxyoctadecanoyl-CoA) (EC 4.2.1.134, 4.2.1.17), encoded by fadB or fadJ.
- Hexadecenoyl-CoA (n-C16:1CoA) <-> Trans-Hexadec-2-enoyl-CoA in the cytosol. 3-cis-2-trans-enoyl-CoA isomerase (EC 5.3.3.8), encoded by fadB.
- FAD + Palmitoyl-CoA (n-C16:0CoA) <-> FADH2 + Trans-Hexadec-2-enoyl-CoA in the cytosol. Acyl-CoA dehydrogenase (hexadecanoyl-CoA) (EC 1.3.99.3, 1.3.8.9, 1.3.99.-, 1.3.3.6, 1.3.8.8, 1.3.8.7), encoded by fadE.
- (S)-3-Hydroxyhexadecanoyl-CoA <-> H2O + Trans-Hexadec-2-enoyl-CoA in the cytosol. 3-hydroxyacyl-CoA dehydratase (3-hydroxyhexadecanoyl-CoA) (EC 4.2.1.17, 4.2.1.74), encoded by fadB or fadJ.
- Hexadecenoyl-CoA (n-C16:1CoA) -> Trans-Hexadec-2-enoyl-CoA in the cytosol. 3-cis-2-trans-enoyl-CoA isomerase (EC 5.3.3.8), encoded by fadB.
- Tetradecenoyl-CoA (n-C14:1CoA) -> Trans-Tetradec-2-enoyl-CoA in the cytosol. 3-cis-2-trans-enoyl-CoA isomerase (EC 5.3.3.8), encoded by fadB.
- Octadecenoyl-CoA (n-C18:1CoA) -> Trans-Octadec-2-enoyl-CoA in the cytosol. 3-cis-2-trans-enoyl-CoA isomerase (EC 5.3.3.8), encoded by fadB.
- Acetoacetyl-CoA + H+ + NADH <-> (S)-3-Hydroxybutanoyl-CoA + NAD+ in the cytosol. 3-hydroxyacyl-CoA dehydrogenase (acetoacetyl-CoA) (EC 1.1.1.35), encoded by fadB or fadJ.
- (S)-3-Hydroxybutanoyl-CoA + NAD+ -> Acetoacetyl-CoA + H+ + NADH in the cytosol. 3-hydroxyacyl-CoA dehydrogenase (acetoacetyl-CoA) (EC 1.1.1.35), encoded by fadB or fadJ.
- 2 Acetyl-CoA <-> Acetoacetyl-CoA + CoA in the cytosol. Acetyl-CoA C-acetyltransferase (EC 2.3.1.9), encoded by atoB or fadI or fadA.
- 3-Oxohexanoyl-CoA + H+ + NADH <-> (S)-3-Hydroxyhexanoyl-CoA + NAD+ in the cytosol. 3-hydroxyacyl-CoA dehydrogenase (3-oxohexanoyl-CoA) (EC 1.1.1.35, 1.1.1.211), encoded by fadB or fadJ.
- (S)-3-Hydroxyhexanoyl-CoA + NAD+ -> 3-Oxohexanoyl-CoA + H+ + NADH in the cytosol. 3-hydroxyacyl-CoA dehydrogenase (3-oxohexanoyl-CoA) (EC 1.1.1.35, 1.1.1.211), encoded by fadB or fadJ.
- Acetyl-CoA + Butanoyl-CoA <-> 3-Oxohexanoyl-CoA + CoA in the cytosol. Acetyl-CoA C-acyltransferase (butanoyl-CoA) (r) (EC 2.3.1.9, 2.3.1.16), encoded by fadI or fadA.
- 3-Oxooctanoyl-CoA + H+ + NADH <-> (S)-3-Hydroxyoctanoyl-CoA + NAD+ in the cytosol. 3-hydroxyacyl-CoA dehydrogenase (3-oxooctanoyl-CoA) (EC 1.1.1.35, 1.1.1.211), encoded by fadB or fadJ.
- (S)-3-Hydroxyoctanoyl-CoA + NAD+ -> 3-Oxooctanoyl-CoA + H+ + NADH in the cytosol. 3-hydroxyacyl-CoA dehydrogenase (3-oxooctanoyl-CoA) (EC 1.1.1.35, 1.1.1.211), encoded by fadJ or fadB.
- Acetyl-CoA + Hexanoyl-CoA (n-C6:0CoA) <-> 3-Oxooctanoyl-CoA + CoA in the cytosol. Acetyl-CoA C-acyltransferase (hexanoyl-CoA) (r) (EC 2.3.1.9), encoded by fadI or fadA.
- 3-Oxodecanoyl-CoA + H+ + NADH <-> (S)-3-Hydroxydecanoyl-CoA + NAD+ in the cytosol. 3-hydroxyacyl-CoA dehydrogenase (3-oxodecanoyl-CoA) (EC 1.1.1.35, 1.1.1.211), encoded by fadB or fadJ.
- (S)-3-Hydroxydecanoyl-CoA + NAD+ -> 3-Oxodecanoyl-CoA + H+ + NADH in the cytosol. 3-hydroxyacyl-CoA dehydrogenase (3-oxodecanoyl-CoA) (EC 1.1.1.35, 1.1.1.211), encoded by fadB or fadJ.
- Acetyl-CoA + Octanoyl-CoA (n-C8:0CoA) <-> 3-Oxodecanoyl-CoA + CoA in the cytosol. Acetyl-CoA C-acyltransferase (octanoyl-CoA) (r) (EC 2.3.1.9, 2.3.1.16), encoded by fadI or fadA.
- 3-Oxododecanoyl-CoA + H+ + NADH <-> (S)-3-Hydroxydodecanoyl-CoA + NAD+ in the cytosol. 3-hydroxyacyl-CoA dehydrogenase (3-oxododecanoyl-CoA) (EC 1.1.1.35, 1.1.1.211), encoded by fadB or fadJ.
- (S)-3-Hydroxydodecanoyl-CoA + NAD+ -> 3-Oxododecanoyl-CoA + H+ + NADH in the cytosol. 3-hydroxyacyl-CoA dehydrogenase (3-oxododecanoyl-CoA) (EC 1.1.1.35, 1.1.1.211), encoded by fadB or fadJ.
- Acetyl-CoA + Decanoyl-CoA (n-C10:0CoA) <-> 3-Oxododecanoyl-CoA + CoA in the cytosol. Acetyl-CoA C-acyltransferase (decanoyl-CoA) (r) (EC 2.3.1.9), encoded by fadI or fadA.
- 3-Oxotetradecanoyl-CoA + H+ + NADH <-> (S)-3-Hydroxytetradecanoyl-CoA + NAD+ in the cytosol. 3-hydroxyacyl-CoA dehydrogenase (3-oxotetradecanoyl-CoA) (EC 1.1.1.35, 1.1.1.211), encoded by fadB or fadJ.
- (S)-3-Hydroxytetradecanoyl-CoA + NAD+ -> 3-Oxotetradecanoyl-CoA + H+ + NADH in the cytosol. 3-hydroxyacyl-CoA dehydrogenase (3-oxotetradecanoyl-CoA) (EC 1.1.1.35, 1.1.1.211), encoded by fadB or fadJ.
- Acetyl-CoA + Dodecanoyl-CoA (n-C12:0CoA) <-> 3-Oxotetradecanoyl-CoA + CoA in the cytosol. Acetyl-CoA C-acyltransferase (dodecanoyl-CoA) (r) (EC 2.3.1.9, 2.3.1.16), encoded by fadI or fadA.
- 3-Oxohexadecanoyl-CoA + H+ + NADH <-> (S)-3-Hydroxyhexadecanoyl-CoA + NAD+ in the cytosol. 3-hydroxyacyl-CoA dehydrogenase (3-oxohexadecanoyl-CoA) (EC 1.1.1.35, 1.1.1.211), encoded by fadB or fadJ.
- (S)-3-Hydroxyhexadecanoyl-CoA + NAD+ -> 3-Oxohexadecanoyl-CoA + H+ + NADH in the cytosol. 3-hydroxyacyl-CoA dehydrogenase (3-oxohexadecanoyl-CoA) (EC 1.1.1.35, 1.1.1.211), encoded by fadB or fadJ.
- Acetyl-CoA + Tetradecanoyl-CoA (n-C14:0CoA) <-> 3-Oxohexadecanoyl-CoA + CoA in the cytosol. Acetyl-CoA C-acyltransferase (tetradecanoyl-CoA) (r) (EC 2.3.1.9, 2.3.1.16, 2.3.1.155), encoded by fadI or fadA.
- 3-Oxooctadecanoyl-CoA + H+ + NADH <-> (S)-3-Hydroxyoctadecanoyl-CoA + NAD+ in the cytosol. 3-hydroxyacyl-CoA dehydrogenase (3-oxooctadecanoyl-CoA), peroxisomal (EC 1.1.1.35), encoded by fadB or fadJ.
- (S)-3-Hydroxyoctadecanoyl-CoA + NAD+ -> 3-Oxooctadecanoyl-CoA + H+ + NADH in the cytosol. 3-hydroxyacyl-CoA dehydrogenase (3-oxooctadecanoyl-CoA) (EC 1.1.1.35), encoded by fadB or fadJ.
- 3-Oxooctadecanoyl-CoA + CoA <-> Acetyl-CoA + Palmitoyl-CoA (n-C16:0CoA) in the cytosol. Acetyl-CoA acyltransferase (hexadecanoyl-CoA), (r), encoded by fadI or fadA.
- Acetyl-CoA + ATP + Bicarbonate -> ADP + H+ + Malonyl CoA + Phosphate in the cytosol. Acetyl-CoA carboxylase (EC 6.4.1.2), encoded by accA and accD and accB and accC.
- Acyl carrier protein + Malonyl CoA <-> CoA + Malonyl-[acyl-carrier protein] in the cytosol. Malonyl-CoA-ACP transacylase (EC 2.3.1.85, 2.3.1.86, 2.3.1.0, 2.3.1.39, 2.3.1.-), encoded by acpP and fabD.
- Acetyl-ACP + H+ + Malonyl-[acyl-carrier protein] -> Acyl carrier protein + Acetoacetyl-ACP + CO2 in the cytosol. Beta-ketoacyl-ACP synthase (EC 2.3.1.180, 2.3.1.85, 2.3.1.86, 2.3.1.179, 2.3.1.-, 2.3.1.41), encoded by fabB or fabF.
- Acyl carrier protein + Acetyl-CoA <-> Acetyl-ACP + CoA in the cytosol. Acetyl-CoA ACP transacylase (EC 2.3.1.180, 2.3.1.85, 2.3.1.86, 2.3.1.179, 2.3.1.-, 2.3.1.38, 2.3.1.41), encoded by acpP and fabH.
- Acetyl-CoA + H+ + Malonyl-[acyl-carrier protein] -> Acetoacetyl-ACP + CO2 + CoA in the cytosol. Beta-ketoacyl-ACP synthase (2) (EC 2.3.1.180), encoded by fabH.
- H+ + Malonyl-[acyl-carrier protein] -> Acetyl-ACP + CO2 in the cytosol. Malonyl-ACP decarboxylase (EC 4.1.1.87), encoded by fabB.